(13S,14S)-epoxy-(4Z,7Z,9E,11E,16Z,19Z)-docosahexaenoate (cpd37325) in ModelSEED biochemistry

formula C22H29O3, charge -1; SMILES CC/C=C\C/C=C\C[C@@H]1O[C@H]1/C=C/C=C/C=C\C/C=C\CCC(=O)[O-]; InChIKey FFAHMRSFNLJTHE-WGHUZSCTSA-M

Synonyms: (13S,14S)-epoxy-maresin; (13S,14S)-epoxy-DHA(1-); (13S,14S)-epoxy-maresin(1-); (4Z,7Z,9E,11E)-12-{(2S,3S)-3-[(2Z,5Z)-octa-2,5-dien-1-yl]oxiran-2-yl}dodeca-4,7,9,11-tetraenoate

MetaCyc CPD-25480; ChEBI 131958

Formed in:
- (14S)-hydroperoxy-(4Z,7Z,10Z,12E,16Z,19Z)-docosahexaenoate => H2O + (13S,14S)-epoxy-(4Z,7Z,9E,11E,16Z,19Z)-docosahexaenoate (rxn53521)
Consumed in:
- GSH + (13S,14S)-epoxy-(4Z,7Z,9E,11E,16Z,19Z)-docosahexaenoate <=> (13R)-S-glutathionyl-(14S)-hydroxy-(4Z,7Z,9E,11E,16Z,19Z)-docosahexaenoate (rxn53515)
- H2O + (13S,14S)-epoxy-(4Z,7Z,9E,11E,16Z,19Z)-docosahexaenoate <=> (13R,14S)-dihydroxy-(4Z,7Z,9E,11E,16Z,19Z)-docosahexaenoate (rxn53522)
- H2O + (13S,14S)-epoxy-(4Z,7Z,9E,11E,16Z,19Z)-docosahexaenoate <=> maresin 1 (rxn57254)